Development of ureteric derived collecting system
Homo sapiens pathway, WikiPathways WP5053
Classified as: CAKUT; kidney disease; kidney cell; Fraser syndrome; signaling pathway; Pallister-Hall syndrome; Kallmann syndrome

This pathway describes the gene signaling pathway active in the development of the ureteric collection system in human kidney development. Mutations in essential genes within this pathway can lead to development of CAKUT (congenital anomalies of the kidney and urinary tract).

Interactions:
- EYA1 binds SIX1 (PMID 15141091)
- EYA1 stimulates GDNF (PMID 17785448)
- SIX1 is required for BMP4 (PMID 15141091)
- SIX1 stimulates GDNF (PMID 15141091)
- BMP4 stimulates SMAD1 (inhibited by FRAS1; PMID 17522159, 18787044)
- BMP4 binds (BMPR1A, BMPR2) (PMID 29079659)
- (BMPR1A, BMPR2) stimulates SMAD1 (PMID 29079659)
- GDNF stimulates RET
- RET stimulates (ETV4, ETV5) (PMID 19898483, 20463033)
- DCN stimulates TGFB1 (PMID 9675033)
- DCN -| TGFB1
- TGFB1 stimulates SMAD1
- [Kallmann syndrome] is linked to ANOS1
- FRAS1 binds FREM2:FRAS1:FREM1 complex (PMID 16880404)
- FRAS1 stimulates GDF11 (PMID 18787044)
- FREM2:FRAS1:FREM1 complex stimulates ITGA8 (PMID 17462874)
- ITGA8 stimulates FREM2:FRAS1:FREM1 complex (PMID 17462874)
- ITGA8 stimulates GDNF (PMID 17537792)
- GDF11 -| SMAD1 (PMID 12414726)
- GDF11 stimulates HOXD11 (PMID 11203700)
- HOXD11 stimulates SIX2 (PMID 17785448)
- HOXD11 stimulates GDNF (PMID 17785448)
- SIX2 stimulates GDNF (PMID 15327782)
- GREM1 binds (BMPR1A, BMPR2) (PMID 29079659)
- SHH stimulates SMO (PMID 16396903)
- SMO stimulates GLI3 (PMID 16396903)
- GLI3 stimulates TGFB2 (PMID 29945868)
- GLI3 stimulates WNT11 (PMID 19809516)
- GLI3 -| PAX2 (PMID 16396903, 26604140)
- GLI3 stimulates RET (PMID 19809516)
- PAX2 stimulates GDNF (PMID 15141091)
- BMPER binds (BMPR1A, BMPR2) (PMID 29079659)
- GRIP1 -> FREM2:FRAS1:FREM1 complex
- GPC3 modifies (BMPR1A, BMPR2) (PMID 29079659)
- CTDNEP1 binds (BMPR1A, BMPR2) (PMID 29079659)
- CRIM1 binds (BMPR1A, BMPR2) (PMID 29079659)
- HOXA11 stimulates ITGA8 (PMID 12060755)
- FST binds (BMPR1A, BMPR2) (PMID 29079659)
- BMP2 binds (BMPR1A, BMPR2) (PMID 29079659)
- BMP5 binds (BMPR1A, BMPR2) (PMID 29079659)
- BMP7 binds (BMPR1A, BMPR2) (PMID 29079659)
- GFRA1 binds GDNF
- Townes-Brocks syndrome is linked to SALL1
- SALL1 stimulates GDNF
- SPRY1 -| RET (Evidence in mouse only; PMID 23064016)
- (RARA, RARG, RARB) stimulates RET (PMID 10021334, 11138002)
- WNT11 stimulates GDNF

Also drawn, without a connecting line: VANGL2; CELSR1; CCND1; GLI1; GLI2; MYCN

Genes and proteins (49): FREM2, VANGL2, CELSR1, GPC3, HOXD11, BMP5, WNT11, CCND1, RARA, SHH, RET, BMP4, RARG, GRIP1, GDF11, ETV4, FST, CTDNEP1, MYCN, TGFB2, BMPER, ETV5, CRIM1, ANOS1, SIX1, ITGA8, SALL1, FRAS1, SPRY1, GREM1, BMPR1A, SMAD1, BMP7, EYA1, RARB, TGFB1, HOXA11, GFRA1, PAX2, DCN, GDNF, BMP2, GLI1, SMO, BMPR2, GLI3, FREM1, SIX2, GLI2

Linked pathways: Kallmann syndrome
Diagram labels: BMP signaling cascade with role in CAKUT; control branching of uretric system; SHH/SMO axis; required for normal kidney development GLI3 in the normal form is required - vs. transcriptional repressor form - in the ureteric cell lineage to decrease renal branching morphogenesis; Retinoic acid signalling
Notes on components:
- BMP5: found only in mouse so far
- FST: found only in mouse so far
- CTDNEP1: found only in mouse so far
- CRIM1: found only in mouse so far
- ANOS1: also known as KAL-1, KAL1
- BMP7: found only in mouse so far
- BMP2: found only in mouse so far
Literature for components:
- FREM2: PMID 15838507
- VANGL2: PMID 27597235
- CELSR1: PMID 27597235
- WNT11: PMID 12783789
- GRIP1: PMID 22510445, 24357607
- ANOS1: PMID 9719154, 10340754
- SIX1: PMID 16971658
- SALL1: PMID 16971658, 9425907
- FRAS1: PMID 12766769
- EYA1: PMID 16971658, 9361030
- TGFB1: PMID 14656760
- PAX2: PMID 16971658
References:
- Brophy PD et al. (2017) A Gene Implicated in Activation of Retinoic Acid Receptor Targets Is a Novel Renal Agenesis Gene in Humans. Genetics. PMID 28739660
- Duke V et al. (1998) Proteinuria, hypertension and chronic renal failure in X-linked Kallmann's syndrome, a defined genetic cause of solitary functioning kidney. Nephrol Dial Transplant. PMID 9719154
- Kohlhase J et al. (1998) Mutations in the SALL1 putative transcription factor gene cause Townes-Brocks syndrome. Nat Genet. PMID 9425907
- Heidet L et al. (2017) Targeted Exome Sequencing IdentifiesPBX1as Involved in Monogenic Congenital Anomalies of the Kidney and Urinary Tract. J Am Soc Nephrol. PMID 28566479
- Schönherr E et al. . PMID 9675033
- Vogel MJ et al. (2012) Mutations in GRIP1 cause Fraser syndrome. J Med Genet. PMID 22510445
- Hu MC et al. . PMID 16396903
- Mendelsohn C et al. (1999) Stromal cells mediate retinoid-dependent functions essential for renal development. Development. PMID 10021334
- Weber S et al. (2006) Prevalence of mutations in renal developmental genes in children with renal hypodysplasia: results of the ESCAPE study. J Am Soc Nephrol. PMID 16971658
- Jadeja S et al. (2005) Identification of a new gene mutated in Fraser syndrome and mouse myelencephalic blebs. Nat Genet. PMID 15838507
- Lu BC et al. (2009) Etv4 and Etv5 are required downstream of GDNF and Ret for kidney branching morphogenesis. Nat Genet. PMID 19898483
- Sanna-Cherchi S et al. (2017) Exome-wide Association Study Identifies GREB1L Mutations in Congenital Kidney Malformations. Am J Hum Genet. PMID 29100090
- Schanze D et al. (2014) Fraser syndrome due to mutations in GRIP1--clinical phenotype in two families and expansion of the mutation spectrum. Am J Med Genet A. PMID 24357607
- Gong KQ et al. (2007) A Hox-Eya-Pax complex regulates early kidney developmental gene expression. Mol Cell Biol. PMID 17785448
- Valerius MT et al. (2002) Hoxa 11 is upstream of Integrin alpha8 expression in the developing kidney. Proc Natl Acad Sci U S A. PMID 12060755
- Ruf RG et al. (2004) SIX1 mutations cause branchio-oto-renal syndrome by disruption of EYA1-SIX1-DNA complexes. Proc Natl Acad Sci U S A. PMID 15141091
- Gamer LW et al. (2001) Gdf11 is a negative regulator of chondrogenesis and myogenesis in the developing chick limb. Dev Biol. PMID 11203700
- Batourina E et al. (2001) Vitamin A controls epithelial/mesenchymal interactions through Ret expression. Nat Genet. PMID 11138002
- Cain JE et al. (2009) GLI3 repressor controls nephron number via regulation of Wnt11 and Ret in ureteric tip cells. PLoS One. PMID 19809516
- Oh SP et al. (2002) Activin type IIA and IIB receptors mediate Gdf11 signaling in axial vertebral patterning. Genes Dev. PMID 12414726
- Rasmussen M et al. (2018) Targeted gene sequencing and whole-exome sequencing in autopsied fetuses with prenatally diagnosed kidney anomalies. Clin Genet. PMID 29194579
- Blake J et al. (2016) Urogenital development in Pallister-Hall syndrome is disrupted in a cell-lineage-specific manner by constitutive expression of GLI3 repressor. Hum Mol Genet. PMID 26604140
- Pitera JE et al. (2008) Fras1, a basement membrane-associated protein mutated in Fraser syndrome, mediates both the initiation of the mammalian kidney and the integrity of renal glomeruli. Hum Mol Genet. PMID 18787044
- van der Ven AT et al. (2018) Novel Insights into the Pathogenesis of Monogenic Congenital Anomalies of the Kidney and Urinary Tract. J Am Soc Nephrol. PMID 29079659
- De Tomasi L et al. (2017) Mutations in GREB1L Cause Bilateral Kidney Agenesis in Humans and Mice. Am J Hum Genet. PMID 29100091
- Hardelin JP et al. (1999) Anosmin-1 is a regionally restricted component of basement membranes and interstitial matrices during organogenesis: implications for the developmental anomalies of X chromosome-linked Kallmann syndrome. Dev Dyn. PMID 10340754
- Michos O et al. (2007) Reduction of BMP4 activity by gremlin 1 enables ureteric bud outgrowth and GDNF/WNT11 feedback signalling during kidney branching morphogenesis. Development. PMID 17522159
- McGregor L et al. (2003) Fraser syndrome and mouse blebbed phenotype caused by mutations in FRAS1/Fras1 encoding a putative extracellular matrix protein. Nat Genet. PMID 12766769
- Abdelhak S et al. (1997) Clustering of mutations responsible for branchio-oto-renal (BOR) syndrome in the eyes absent homologous region (eyaHR) of EYA1. Hum Mol Genet. PMID 9361030
- Kuure S et al. (2010) The transcription factors Etv4 and Etv5 mediate formation of the ureteric bud tip domain during kidney development. Development. PMID 20463033
- Brodbeck S et al. (2004) The transcription factor Six2 activates expression of the Gdnf gene as well as its own promoter. Mech Dev. PMID 15327782
- Brzóska H� et al. (2016) Planar cell polarity genes Celsr1 and Vangl2 are necessary for kidney growth, differentiation, and rostrocaudal patterning. Kidney Int. PMID 27597235
- Linton JM et al. (2007) The ECM protein nephronectin promotes kidney development via integrin alpha8beta1-mediated stimulation of Gdnf expression. Development. PMID 17537792
- Vrljicak P et al. (2004) Smad expression during kidney development. Am J Physiol Renal Physiol. PMID 14656760
- Kiyozumi D et al. (2006) Breakdown of the reciprocal stabilization of QBRICK/Frem1, Fras1, and Frem2 at the basement membrane provokes Fraser syndrome-like defects. Proc Natl Acad Sci U S A. PMID 16880404
- Pitera JE et al. (2012) Sprouty1 haploinsufficiency prevents renal agenesis in a model of Fraser syndrome. J Am Soc Nephrol. PMID 23064016
- Majumdar A et al. (2003) Wnt11 and Ret/Gdnf pathways cooperate in regulating ureteric branching during metanephric kidney development. Development. PMID 12783789
- Rowan CJ et al. (2018) Hedgehog-GLI signaling inFoxd1-positive stromal cells promotes murine nephrogenesis via TGFβ signaling. Development. PMID 29945868
- Kiyozumi D et al. (2007) Frem3, a member of the 12 CSPG repeats-containing extracellular matrix protein family, is a basement membrane protein with tissue distribution patterns distinct from those of Fras1, Frem2, and QBRICK/Frem1. Matrix Biol. PMID 17462874